Network: Blood group B antigen type 2 biosynthesis
KEGG network element N01668, Homo sapiens
Type: Reference

## Definition
TypeIIH -- ABO*B -> TypeIIB

## Steps
1) TypeIIH (IV2Fuc-nLc4Cer) is converted or moved to TypeIIB (Type II B antigen) by ABO*B (ABO*).

## Variants
- 28v2 (ABO*B)  ABO B allele

## Metabolites
- IV2Fuc-nLc4Cer (G00055)
- Type II B antigen (G00052)

## Genes
- ABO; ABO, alpha 1-3-N-acetylgalactosaminyltransferase and alpha 1-3-galactosyltransferase (GeneID 28)

## Network maps
- Blood group carbohydrate antigen biosynthesis (nt06035)

## Pathways
- Glycosphingolipid biosynthesis - lacto and neolacto series (hsa00601)

## References
- Jajosky RP et al. ABO blood group antigens and differential glycan expression: Perspective on the evolution of common human enzyme deficiencies. iScience 26:105798 (2023) PMID:36691627
- Hosoi E. Biological and clinical aspects of ABO blood group system. J Med Invest 55:174-82 (2008) PMID:18797129
